CPD-19303 (cpd36278) in ModelSEED biochemistry

formula C87H147N2O40P6R, charge -6; SMILES *C[C@H](O)[C@H](O)[C@H](O)COP(=O)([O-])OC[C@H](O)[C@H](O)[C@H](O)COP(=O)([O-])OC[C@@H](O)COP(=O)([O-])OC[C@@H](O)COP(=O)([O-])O[C@H]1[C@H](O)[C@H](NC(C)=O)[C@H](OC2[C@@H](CO)O[C@H](OP(=O)([O-])OP(=O)([O-])OC/C=C(/C)CC/C=C(/C)CC/C=C(/C)CC/C=C(/C)CC/C=C(/C)CC/C=C(/C)CC/C=C(/C)CC/C=C(/C)CC/C=C(\C)CC/C=C(\C)CCC=C(C)C)[C@H](NC(C)=O)[C@H]2O)O[C@@H]1CO

Synonyms: (Rib-ol-P)n-(Rib-ol)-P-Gro-P-Gro-P-ManNAc-GlcNAc-PP-undecaprenol; 4-O-(D-ribitylphospho)n-di[(2R)-1-glycerophospho]-N-acetyl-beta-D-mannosaminyl-(1->4)-N-acetyl-alpha-D-glucosaminyl-diphospho-ditrans,octacis-undecaprenol

MetaCyc CPD-19303

Formed in:
- CDP-ribitol + 4-O-[(2R)-glycerophospho]2-N-acetyl-beta-D-mannosaminyl-(1->4)-N-acetyl-alpha-D-glucosaminyl-diphospho-ditrans,octacis-undecaprenol <=> CMP + H+ + CPD-19303 (rxn40523, EC 2.7.8.14)
- 2 CDP-ribitol + 4-O-(D-ribitylphospho)-di[(2R)-1-glycerophospho]-N-acetyl-beta-D-mannosaminyl-(1->4)-N-acetyl-alpha-D-glucosaminyl-diphospho-ditrans,octacis-undecaprenol <=> 2 CMP + 2 H+ + CPD-19303 (rxn45704)
- CDP-ribitol + 4-O-(D-ribitylphospho)-di[(2R)-1-glycerophospho]-N-acetyl-beta-D-mannosaminyl-(1->4)-N-acetyl-alpha-D-glucosaminyl-diphospho-ditrans,octacis-undecaprenol <=> CMP + H+ + CPD-19303 (rxn60308)
Consumed in:
- UDP-N-acetylglucosamine + CPD-19303 <=> UDP + H+ + CPD-19793 (rxn45439, EC 2.4.1.70)